Fatty Acids, Unsaturated
Gallus gallus, Comparative Toxicogenomics Database, MeSH D005231

Fatty Acids, Unsaturated results in decreased expression of mRNA:
- SCD1 (PMID 11162472)
